OptFlux repository model iMF721: D-Alanine metabolism
Organism: an organism that the file does not name
2 reactions and 2 genes.
The model file names no subsystems; reactions are grouped by the subsystem or pathway that their identifiers have in BiGG, VMH, KEGG or MetaCyc, so a group may be only a fragment of its pathway.

- L-Alanine <=> D-Alanine in the cytosol. L-Alanine racemase (EC 5.1.1.1), encoded by PSHAa2434.
- ATP + 2 D-Alanine <=> ADP + Phosphate + H+ + Ala-Ala in the cytosol. D-AlanineD-Alanine ligase (ADP-forming) (EC 6.3.2.4), encoded by PSHAa2502.